Target: ARHGAP11A
Organism: Homo sapiens
Identifier: Q6P4F7
Protein name: Rho GTPase-activating protein 11A

Regulation collected from pathway and interaction resources:
1. AR (Androgen receptor) regulates transcription of ARHGAP11A [HTRIdb; PMID 20610535]
2. FOXP3 (Forkhead box protein P3) regulates transcription of ARHGAP11A [HTRIdb; PMID 20554955]
3. hsa-miR-211 targets the mRNA of ARHGAP11A [miRTarBase; PMID 35495761]

Intercellular roles and location: intracellular